rpz (ZFIN:ZDB-GENE-070117-651)
Organism: Danio rerio
Type: Gene Ontology causal activity model

Annotated activities:
- rpz acts causally upstream of or within fin development [PMID 17542649]